Coenzyme A biosynthesis in Kocuria rhizophila (strain ATCC 9341 / DSM 348 / NBRC 103217 / DC2201)

Class: Cofactor biosynthesis

Sub-pathway: CoA from (R)-pantothenate
Step 4 of 5: Phosphopantetheine adenylyltransferase, gene coaD (KRH_10440), UniProt B2GFL8, EC 2.7.7.3
  (R)-4'-phosphopantetheine + ATP + H(+) = 3'-dephospho-CoA + diphosphate [RHEA:19801]
  Cofactors: Mg(2+)
  Location: Cytoplasm
  Evidence for the pathway: by sequence model
